Text mining of the figure suggests these Homo sapiens genes: CFTR, MAPK1, MMP2, EP300, PARP1, SOD1, NFE2L2, SERPINE1, CDKN1A, SOD2, HMOX1, NFKB1, FN1, ESR1, GSK3B, CYCS, MYC, AKT1, EGR1, TP53, TNF, RELA, MMP9, EGFR, CASP9, SQSTM1, IL1B, IL6, NFKBIA, PTGS2, JUN, ALB, MAP2K1, IGF1, H2AX, MAPK3, SPP1, CCN2, CLU, HSPB1, BCL2, MTOR, IFNG, CASP3, HIF1A, BCL2L1, FOS, LOX, CCL2, HRAS, APP, CCND1, HMGCR, CASP7, VIM, BAX, CD36, APOB, CDK13, SCO1, CP, CKM, HSPD1, KCNA5, COL3A1, MFN2, ALDH2, CAT, SCN5A, FBN1, G6PD, GADD45A, OPA1, LPL, DDIT3, PCNA, B2M, HAMP, NOS1, TF, SCN1B, LAMA2, KCNQ1, CPT1A, CYP1A1, VEGFA, FSHR, CASP8, NOS2, LAMA4, NPC1, PRL, ABCC9

Caption: A Protein–protein interaction (PPI) and compound–target–pathway networks for copper–HF overlapping targets. B “Compound-target-pathway network” network diagram of Cu-HF. hsa05417: lipid and atherosclerosis. hsa04933: AGE-RAGE signaling pathway in diabetic complications. hsa04210: apoptosis. hsa04066: HIF-1 signaling pathway. hsa04657: IL-17 signaling pathway. hsa01522: endocrine resistance. hsa04668: TNF signaling pathway. hsa05418: fluid shear stress and atherosclerosis. hsa05208: chemical carcinogenesis—reactive oxygen species. hsa04010: MAPK signaling pathway
Paper: Serum Copper and Heart Failure: A Cross-Sectional and In Silico Toxicological Study. Xiangyu Guo, et al. Cardiovasc Toxicol. 2025 Sep 23;25(12). PMC12662881, F5
Pathway figure: Protein–protein interaction (PPI) and compound–target–pathway networks for copper–HF overlapping targets
